OR13C3 (olfactory receptor, family 13, subfamily C, member 3)
Signalling relations curated in SPIKE. Organism: Homo sapiens.

- Member of: Olfactory receptors-F13 (family)